An enzyme

## Reaction
- Endopeptidase action with P4 Glu or Asp, P1 preferably Glu Asp, P1' hydrophobic and P2' Ala

The enzyme described above: gpr endopeptidase
EC 3.4.24.78
Class: Hydrolases > Acting on peptide bonds (peptidases) > Metalloendopeptidases
Also called: germination proteinase

## Comment
- Initiates the degradation of small, acid-soluble proteins during spore germination in Bacillus megaterium. Type example of peptidase family A25.

## Orthologs
- spore protease (gpr, K06012)

## History
- EC 3.4.24.78 created 2003

## References
- Ponnuraj K et al. Crystal structure of a novel germination protease from spores of Bacillus megaterium: structural arrangement and zymogen activation. J Mol Biol 300:1-10 (2000) PMID:10864493
